iECW_1372: tRNA Charging
Organism: Escherichia coli W
22 reactions and 24 genes.

1. Alanyl-tRNA synthetase (ALATRS), EC 6.1.1.7
   L-Alanine + ATP + TRNA(Ala) => L-Alanyl-tRNA(Ala) + AMP + Diphosphate  (cytosol)
   Genes: alaS [ECW_m2896]

2. Asparaginyl-tRNA synthetase (ASNTRS), EC 6.1.1.22
   L-Asparagine + ATP + TRNA Asn => AMP + L-Asparaginyl-tRNA(Asn) + Diphosphate  (cytosol)
   Genes: asnS [ECW_m1040]

3. Aspartyl-tRNA synthetase (ASPTRS), EC 6.1.1.12, 6.1.1.23
   L-Aspartate + ATP + TRNA(Asp) => AMP + L-Aspartyl-tRNA(Asp) + Diphosphate  (cytosol)
   Genes: aspS [ECW_m2042]

4. Cysteinyl-tRNA synthetase (CYSTRS), EC 6.1.1.16, 6.1.1.15
   ATP + L-Cysteine + TRNA(Cys) => AMP + L-Cysteinyl-tRNA(Cys) + Diphosphate  (cytosol)
   Genes: cysS [ECW_m0597]

5. Arginyl-tRNA synthetase (ARGTRS), EC 6.1.1.19
   L-Arginine + ATP + TRNA(Arg) => AMP + L-Arginyl-tRNA(Arg) + Diphosphate  (cytosol)
   Genes: argS [ECW_m2052]

6. Glutaminyl-tRNA synthetase (GLNTRS), EC 6.1.1.18
   ATP + L-Glutamine + TRNA(Gln) => AMP + L-Glutaminyl-tRNA(Gln) + Diphosphate  (cytosol)
   Genes: glnS [ECW_m0732]

7. Glycyl-tRNA synthetase (GLYTRS), EC 6.1.1.14
   ATP + Glycine + TRNA(Gly) => AMP + Glycyl-tRNA(Gly) + Diphosphate  (cytosol)
   Genes: glyS [ECW_m3832] and glyQ [ECW_m3833]

8. Isoleucyl-tRNA synthetase (ILETRS), EC 6.1.1.5
   ATP + L-Isoleucine + TRNA(Ile) => AMP + L-Isoleucyl-tRNA(Ile) + Diphosphate  (cytosol)
   Genes: ileS [ECW_m0025]

9. Histidyl-tRNA synthetase (HISTRS), EC 6.1.1.21
   ATP + L-Histidine + TRNA(His) => AMP + L-Histidyl-tRNA(His) + Diphosphate  (cytosol)
   Genes: hisS [ECW_m2738]

10. Leucyl-tRNA synthetase (LEUTRS), EC 6.1.1.4
   ATP + L-Leucine + TRNA(Leu) => AMP + L-Leucyl-tRNA(Leu) + Diphosphate  (cytosol)
   Genes: leuS [ECW_m0696]

11. Methionyl-tRNA synthetase (METTRS), EC 6.1.1.10
   ATP + L-Methionine + TRNA(Met) => AMP + L-Methionyl-tRNA (Met) + Diphosphate  (cytosol)
   Genes: metG [ECW_m2316]

12. Methionyl-tRNA formyltransferase (FMETTRS), EC 2.1.2.9
   10-Formyltetrahydrofolate + L-Methionyl-tRNA (Met) => N-Formylmethionyl-tRNA + H+ + 5,6,7,8-Tetrahydrofolate  (cytosol)
   Genes: fmt [ECW_m3555]

13. Lysyl-tRNA synthetase (LYSTRS), EC 6.1.1.6
   ATP + L-Lysine + TRNA(Lys) => AMP + L-Lysine-tRNA (Lys) + Diphosphate  (cytosol)
   Genes: lysU [ECW_m4490] or lysS [ECW_m3143]

14. Phenylalanyl-tRNA synthetase (PHETRS), EC 6.1.1.20
   ATP + L-Phenylalanine + TRNA(Phe) => AMP + L-Phenylalanyl-tRNA(Phe) + Diphosphate  (cytosol)
   Genes: pheT [ECW_m1882] and pheS [ECW_m1883]

15. Prolyl-tRNA synthetase (PROTRS), EC 6.1.1.15
   ATP + L-Proline + TRNA(Pro) => AMP + Diphosphate + L-Prolyl-tRNA(Pro)  (cytosol)
   Genes: proS [ECW_m0191]

16. Seryl-tRNA synthetase (SERTRS), EC 6.1.1.11
   ATP + L-Serine + TRNA(Ser) => AMP + Diphosphate + L-Seryl-tRNA(Ser)  (cytosol)
   Genes: serS [ECW_m1003]

17. Seryl-tRNA synthetase (selenocystein) (SERTRS2), EC 6.1.1.11
   ATP + L-Serine + TRNA(SeCys) => AMP + Diphosphate + L-Seryl-tRNA(Sec)  (cytosol)
   Genes: serS [ECW_m1003]

18. Selenocysteine synthase (SELCYSS), EC 2.9.1.1
   Selenophosphate + L-Seryl-tRNA(Sec) => H+ + Phosphate + L-Selenocysteinyl-tRNA(Sec)  (cytosol)
   Genes: selA [ECW_m3866]

19. Threonyl-tRNA synthetase (THRTRS), EC 6.1.1.3
   ATP + L-Threonine + TRNA(Thr) => AMP + Diphosphate + L-Threonyl-tRNA(Thr)  (cytosol)
   Genes: thrS [ECW_m1888]

20. Tryptophanyl-tRNA synthetase (TRPTRS), EC 6.1.1.2
   ATP + TRNA(Trp) + L-Tryptophan => AMP + Diphosphate + L-Tryptophanyl-tRNA(Trp)  (cytosol)
   Genes: trpS [ECW_m3639]

21. Tyrosyl-tRNA synthetase (TYRTRS), EC 6.1.1.1
   ATP + TRNA(Tyr) + L-Tyrosine => AMP + Diphosphate + L-Tyrosyl-tRNA(Tyr)  (cytosol)
   Genes: tyrS [ECW_m1805]

22. Valyl-tRNA synthetase (VALTRS), EC 6.1.1.9
   ATP + TRNA(Val) + L-Valine => AMP + Diphosphate + L-Valyl-tRNA(Val)  (cytosol)
   Genes: valS [ECW_m4618]